Kinetic measurements of one enzymatic reaction
Oryctolagus cuniculus: 6-phosphofructokinase (EC 2.7.1.11), PFKM (P00511). Source: The fructose 6-phosphate site of phosphofructokinase. I. Tautomeric and anomeric specificity (PMID 4278316).
  forward direction; tissue skeletal muscle; rate law Michaelis-Menten; pH 7.8, 28 °C; concentration(ATP) 0.001 M, Km(2,5-Anhydro-D-mannitol 1-phosphate) 0.00041 ± 8e-05 M, concentration(2,5-Anhydro-D-mannitol 1-phosphate) 7e-05 to 0.0008 M, Vmax 0.003167 ± 0.00025 mol s^-1 g^-1

Reaction: ATP + 2,5-Anhydro-D-mannitol 1-phosphate <-> ADP + 2,5-Anhydro-D-mannitol 1,6-bisphosphate (SABIO-RK)
MetaNetX Reaction: MNXR131058